MNXR122857: 3-oxo-petroslinoyl-[acyl-carrier protein] reductase

Reaction: a (6Z)-3-oxooctadec-6-enoyl-[acp] + H(+) + NADPH = a (3R,6Z)-3-hydroxyoctadec-6-enoyl-[acp] + NADP(+)
Mass and charge balanced.
Compounds:
- a (6Z)-3-oxooctadec-6-enoyl-[acp] (MNXM10101; metacycM:3-oxo-petroselinoyl-ACPs), C32H55N3O10PS*2, charge -1, SMILES [*]N[C@@H](COP(=O)([O-])OCC(C)(C)[C@@H](O)C(=O)NCCC(=O)NCCSC(=O)CC(=O)CC/C=C\CCCCCCCCCCC)C([*])=O
- H(+) (MNXM1; mnx:PROTON), H, charge 1, SMILES [H+]
- NADPH (MNXM738702; chebi:57783), C21H26N7O17P3, charge -4, SMILES NC(=O)C1=CN([C@@H]2O[C@H](COP(=O)([O-])OP(=O)([O-])OC[C@H]3O[C@@H](N4C=NC5=C4N=CN=C5N)[C@H](OP(=O)([O-])[O-])[C@@H]3O)[C@@H](O)[C@H]2O)C=CC1
- a (3R,6Z)-3-hydroxyoctadec-6-enoyl-[acp] (MNXM12848; metacycM:R-3-hydroxypetroselinoyl-ACPs), C32H57N3O10PS*2, charge -1, SMILES [*]N[C@@H](COP(=O)([O-])OCC(C)(C)[C@@H](O)C(=O)NCCC(=O)NCCSC(=O)C[C@H](O)CC/C=C\CCCCCCCCCCC)C([*])=O
- NADP(+) (MNXM5; chebi:58349), C21H25N7O17P3, charge -3, SMILES NC(=O)C1=CC=C[N+]([C@@H]2O[C@H](COP(=O)([O-])OP(=O)([O-])OC[C@H]3O[C@@H](N4C=NC5=C4N=CN=C5N)[C@H](OP(=O)([O-])[O-])[C@@H]3O)[C@@H](O)[C@H]2O)=C1
EC numbers: 1.1.1.100 (3-oxoacyl-[acyl-carrier-protein] reductase)

The same reaction in each source database:
- MetaCyc RXN-9552 (3-oxo-petroslinoyl-[acyl-carrier protein] reductase): a (3R,6Z)-3-hydroxyoctadec-6-enoyl-[acp] + NADP+ <= a (6Z)-3-oxooctadec-6-enoyl-[acp] + NADPH + H+
- ModelSEED rxn25657 (3-oxo-petroslinoyl-[acyl-carrier protein] reductase; RXN-9552.c): NADP + R-3-hydroxypetroselinoyl-ACPs = NADPH + 3-oxo-petroselinoyl-ACPs
